Pathway figure: Metabolic diagram of the oxylipin pathway in plants including the 9-LOX and 13-LOX branches
Paper: Late activation of the 9-oxylipin pathway during arbuscular mycorrhiza formation in tomato and its regulation by jasmonate signalling. Rafael Jorge León-Morcillo, et al. J Exp Bot. 2012 Jun 13;63(10):3545-3558. PMC3388835, F1

Caption: Metabolic diagram of the oxylipin pathway in plants including the 9-LOX and 13-LOX branches. The steps catalysed by 9-LOX enzymes encoded by up-regulated genes identified by microarray analysis in mycorrhizal tomato roots (; López-Ráez et al., 2010) are indicated by a grey circle. Enzyme designations: ω3DES, ω3-desaturase; ω6-DES, ω6-desaturase; LOX, lipoxygenase; AOS, allene oxide synthase; AOC, allene oxide cyclase; OPR, oxo-phytodienoic acid reductase; JMT, jasmonic acid carboxyl methyltransferase; JAME, methyl jasmonate esterase; HPL, hydroperoxide lyase; and DES, divinyl ether synthase. NE, non-enzymatic.
